Reactions and enzymes of one metabolic pathway
- dolichyl-phosphate beta-glucosyltransferase (EC 2.4.1.117) [Homo sapiens ALG5; Mus musculus Alg5; Saccharomyces cerevisiae S288C ALG5]: UDP-alpha-D-glucose + dolichyl phosphate = UDP + dolichyl beta-D-glucosyl phosphate
   note: natural substrates
   ids: KEGG R01005; MetaCyc 2.4.1.117-RXN; SABIO-RK 1297; BRENDA BR44147
- undecaprenyl-phosphate mannosyltransferase (EC 2.4.1.54); dolichyl-phosphate beta-D-mannosyltransferase (EC 2.4.1.83) [Homo sapiens DPM1; Mus musculus Dpm1; Saccharomyces cerevisiae S288C DPM1; Arabidopsis thaliana DPMS1]: GDP-alpha-D-mannose + dolichyl phosphate = GDP + dolichyl beta-D-mannosyl phosphate
   note: natural substrates
   ids: KEGG R01009; MetaCyc 2.4.1.83-RXN; SABIO-RK 1301; BRENDA BR44254
-  (EC 2.4.1); chitobiosyldiphosphodolichol beta-mannosyltransferase (EC 2.4.1.142) [Homo sapiens ALG1; Mus musculus Alg1; Saccharomyces cerevisiae S288C ALG1]: GDP-alpha-D-mannose + N-acetyl-beta-D-glucosaminyl-(1->4)-N-acetyl-alpha-D-glucosaminyl-diphosphodolichol = GDP + beta-D-mannosyl-(1->4)-N-acetyl-beta-D-glucosaminyl-(1->4)-N-acetyl-alpha-D-glucosaminyl-diphosphodolichol
   note: natural substrates, polymer
   ids: KEGG R04331,R04502,R05972; MetaCyc 2.4.1.142-RXN; BRENDA BR47411
- GDP-Man:Man3GlcNAc2-PP-dolichol alpha-1,2-mannosyltransferase (EC 2.4.1.131) [Homo sapiens ALG11; Mus musculus Alg11; Saccharomyces cerevisiae S288C ALG11; Arabidopsis thaliana ALG11]: 2 GDP-alpha-D-mannose + alpha-D-Man-(1->3)-[alpha-D-Man-(1->6)]-beta-D-Man-(1->4)-beta-D-GlcNAc-(1->4)-alpha-D-GlcNAc-diphosphodolichol = 2 GDP + alpha-D-Man-(1->2)-alpha-D-Man-(1->2)-alpha-D-Man-(1->3)-[alpha-D-Man-(1->6)]-beta-D-Man-(1->4)-beta-D-GlcNAc-(1->4)-alpha-D-GlcNAc-diphosphodolichol
   note: natural substrates
   ids: BRENDA BR47552
- GDP-Man:Man2GlcNAc2-PP-dolichol alpha-1,6-mannosyltransferase (EC 2.4.1.257) [Homo sapiens ALG2; Mus musculus Alg2; Saccharomyces cerevisiae S288C ALG2]: GDP-alpha-D-mannose + alpha-D-Man-(1->3)-beta-D-Man-(1->4)-beta-D-GlcNAc-(1->4)-alpha-D-GlcNAc-diphosphodolichol = GDP + alpha-D-Man-(1->3)-[alpha-D-Man-(1->6)]-beta-D-Man-(1->4)-beta-D-GlcNAc-(1->4)-alpha-D-GlcNAc-diphosphodolichol
   note: natural substrates
   ids: BRENDA BR49456
- GDP-Man:Man1GlcNAc2-PP-dolichol alpha-1,3-mannosyltransferase (EC 2.4.1.132) [Homo sapiens ALG2; Mus musculus Alg2; Saccharomyces cerevisiae S288C ALG2]: GDP-alpha-D-mannose + beta-D-Man-(1->4)-beta-D-GlcNAc-(1->4)-alpha-D-GlcNAc-diphosphodolichol = GDP + alpha-D-Man-(1->3)-beta-D-Man-(1->4)-beta-D-GlcNAc-(1->4)-alpha-D-GlcNAc-diphosphodolichol
   note: natural substrates
   ids: BRENDA BR47399
- N-acetylglucosaminyldiphosphodolichol N-acetylglucosaminyltransferase (EC 2.4.1.141) [Homo sapiens ALG13; Mus musculus Alg13; Saccharomyces cerevisiae S288C ALG13]: UDP-N-acetyl-alpha-D-glucosamine + N-acetyl-alpha-D-glucosaminyl-diphosphodolichol = UDP + N-acetyl-beta-D-glucosaminyl-(1->4)-N-acetyl-alpha-D-glucosaminyl-diphosphodolichol
   note: natural substrates, polymer
   ids: KEGG R04494,R05970; MetaCyc 2.4.1.141-RXN; BRENDA BR47648
- UDP-N-acetylglucosamine-dolichyl-phosphate N-acetylglucosaminephosphotransferase (EC 2.7.8.15) [Homo sapiens DPAGT1; Mus musculus Dpagt1; Saccharomyces cerevisiae S288C ALG7]: UDP-N-acetyl-alpha-D-glucosamine + dolichyl phosphate = UMP + N-acetyl-alpha-D-glucosaminyl-diphosphodolichol
   note: natural substrates, polymer
   ids: KEGG R01007,R05969; MetaCyc 2.7.8.15-RXN; BRENDA BR48090
- dolichyl-P-Man:Man8GlcNAc2-PP-dolichol alpha-1,2-mannosyltransferase (EC 2.4.1.261) [Homo sapiens ALG9; Mus musculus Alg9; Saccharomyces cerevisiae S288C ALG9; Arabidopsis thaliana ALG9]: dolichyl beta-D-mannosyl phosphate + alpha-D-Man-(1->2)-alpha-D-Man-(1->2)-alpha-D-Man-(1->3)-[alpha-D-Man-(1->2)-alpha-D-Man-(1->3)-[alpha-D-Man-(1->6)]-alpha-D-Man-(1->6)]-beta-D-Man-(1->4)-beta-D-GlcNAc-(1->4)-alpha-D-GlcNAc-diphosphodolichol = alpha-D-Man-(1->2)-alpha-D-Man-(1->2)-alpha-D-Man-(1->3)-[alpha-D-Man-(1->2)-alpha-D-Man-(1->3)-[alpha-D-Man-(1->2)-alpha-D-Man-(1->6)]-alpha-D-Man-(1->6)]-beta-D-Man-(1->4)-beta-D-GlcNAc-(1->4)-alpha-D-GlcNAc-diphosphodolichol + dolichyl phosphate
   note: natural substrates, polymer
   ids: BRENDA BR49460
- dolichyl-P-Man:Man7GlcNAc2-PP-dolichol alpha-1,6-mannosyltransferase (EC 2.4.1.260) [Homo sapiens ALG12; Mus musculus Alg12; Saccharomyces cerevisiae S288C ALG12; Arabidopsis thaliana ALG12]: dolichyl beta-D-mannosyl phosphate + alpha-D-Man-(1->2)-alpha-D-Man-(1->2)-alpha-D-Man-(1->3)-[alpha-D-Man-(1->2)-alpha-D-Man-(1->3)-alpha-D-Man-(1->6)]-beta-D-Man-beta-(1->4)-beta-D-GlcNAc-(1->4)-alpha-D-GlcNAc-diphosphodolichol = alpha-D-Man-alpha-(1->2)-alpha-D-Man-(1->2)-alpha-D-Man-(1->3)-[alpha-D-Man-(1->2)-alpha-D-Man-(1->3)-[alpha-D-Man-(1->6)]-alpha-D-Man-(1->6)]-beta-D-Man-(1->4)-beta-D-GlcNAc-(1->4)-alpha-D-GlcNAc-diphosphodolichol + dolichyl phosphate
   note: natural substrates, polymer
   ids: BRENDA BR49459
- dolichyl-P-Glc:Glc2Man9GlcNAc2-PP-dolichol alpha-1,2-glucosyltransferase (EC 2.4.1.256) [Homo sapiens ALG10, ALG10B; Mus musculus Alg10b; Saccharomyces cerevisiae S288C DIE2; Arabidopsis thaliana ALG10]: dolichyl beta-D-glucosyl phosphate + alpha-D-Glc-(1->3)-alpha-D-Glc-(1->3)-alpha-D-Man-(1->2)-alpha-D-Man-(1->2)-alpha-D-Man-(1->3)-[alpha-D-Man-(1->2)-alpha-D-Man-(1->3)-[alpha-D-Man-(1->2)-alpha-D-Man-(1->6)]-alpha-D-Man-(1->6)]-beta-D-Man-(1->4)-beta-D-GlcNAc-(1->4)-alpha-D-GlcNAc-diphosphodolichol = alpha-D-Glc-(1->2)-alpha-D-Glc-(1->3)-alpha-D-Glc-(1->3)-alpha-D-Man-(1->2)-alpha-D-Man-(1->2)-alpha-D-Man-(1->3)-[alpha-D-Man-(1->2)-alpha-D-Man-(1->3)-[alpha-D-Man-(1->2)-alpha-D-Man-(1->6)]-alpha-D-Man-(1->6)]-beta-D-Man-(1->4)-beta-D-GlcNAc-(1->4)-alpha-D-GlcNAc-diphosphodolichol + dolichyl phosphate
   note: natural substrates, polymer
   ids: BRENDA BR49463
- dolichyl-P-Glc:Glc1Man9GlcNAc2-PP-dolichol alpha-1,3-glucosyltransferase (EC 2.4.1.265) [Homo sapiens ALG8; Mus musculus Alg8; Saccharomyces cerevisiae S288C ALG8; Arabidopsis thaliana At2g44660]: dolichyl beta-D-glucosyl phosphate + alpha-D-Glc-(1->3)-alpha-D-Man-(1->2)-alpha-D-Man-(1->2)-alpha-D-Man-(1->3)-[alpha-D-Man-(1->2)-alpha-D-Man-(1->3)-[alpha-D-Man-(1->2)-alpha-D-Man-(1->6)]-alpha-D-Man-(1->6)]-beta-D-Man-(1->4)-beta-D-GlcNAc-(1->4)-alpha-D-GlcNAc-diphosphodolichol = alpha-D-Glc-(1->3)-alpha-D-Glc-(1->3)-alpha-D-Man-(1->2)-alpha-D-Man-(1->2)-alpha-D-Man-(1->3)-[alpha-D-Man-(1->2)-alpha-D-Man-(1->3)-[alpha-D-Man-(1->2)-alpha-D-Man-(1->6)]-alpha-D-Man-(1->6)]-beta-D-Man-(1->4)-beta-D-GlcNAc-(1->4)-alpha-D-GlcNAc-diphosphodolichol + dolichyl phosphate
   note: natural substrates, polymer
   ids: BRENDA BR49462
- dolichyl-P-Glc:Man9GlcNAc2-PP-dolichol alpha-1,3-glucosyltransferase (EC 2.4.1.267) [Homo sapiens ALG6; Mus musculus Alg6; Saccharomyces cerevisiae S288C ALG6; Arabidopsis thaliana At5g38460]: dolichyl beta-D-glucosyl phosphate + alpha-D-Man-(1->2)-alpha-D-Man-(1->2)-alpha-D-Man-(1->3)-[alpha-D-Man-(1->2)-alpha-D-Man-(1->3)-[alpha-D-Man-(1->2)-alpha-D-Man-(1->6)]-alpha-D-Man-(1->6)]-beta-D-Man-(1->4)-beta-D-GlcNAc-(1->4)-alpha-D-GlcNAc-diphosphodolichol = alpha-D-Glc-(1->3)-alpha-D-Man-(1->2)-alpha-D-Man-(1->2)-alpha-D-Man-(1->3)-[alpha-D-Man-(1->2)-alpha-D-Man-(1->3)-[alpha-D-Man-(1->2)-alpha-D-Man-(1->6)]-alpha-D-Man-(1->6)]-beta-D-Man-(1->4)-beta-D-GlcNAc-(1->4)-alpha-D-GlcNAc-diphosphodolichol + dolichyl phosphate
   note: natural substrates, polymer
   ids: BRENDA BR49461
- dolichyl-P-Man:Man6GlcNAc2-PP-dolichol alpha-1,2-mannosyltransferase (EC 2.4.1.259) [Homo sapiens ALG9; Mus musculus Alg9; Saccharomyces cerevisiae S288C ALG9; Arabidopsis thaliana ALG9]: dolichyl beta-D-mannosyl phosphate + alpha-D-Man-(1->2)-alpha-D-Man-(1->2)-alpha-D-Man-(1->3)-[alpha-D-Man-(1->3)-alpha-D-Man-(1->6)]-beta-D-Man-(1->4)-beta-D-GlcNAc-(1->4)-alpha-D-GlcNAc-diphosphodolichol = alpha-D-Man-(1->2)-alpha-D-Man-(1->2)-alpha-D-Man-(1->3)-[alpha-D-Man-(1->2)-alpha-D-Man-(1->3)-alpha-D-Man-(1->6)]-beta-D-Man-(1->4)-beta-D-GlcNAc-(1->4)-alpha-D-GlcNAc-diphosphodolichol + dolichyl phosphate
   note: natural substrates, polymer
   ids: BRENDA BR49458
- dolichyl-P-Man:Man5GlcNAc2-PP-dolichol alpha-1,3-mannosyltransferase (EC 2.4.1.258) [Homo sapiens ALG3; Mus musculus Alg3; Saccharomyces cerevisiae S288C ALG3; Arabidopsis thaliana ALG3]: dolichyl beta-D-mannosyl phosphate + alpha-D-Man-(1->2)-alpha-D-Man-(1->2)-alpha-D-Man-(1->3)-[alpha-D-Man-(1->6)]-beta-D-Man-(1->4)-beta-D-GlcNAc-(1->4)-alpha-D-GlcNAc-diphosphodolichol = alpha-D-Man-(1->2)-alpha-D-Man-(1->2)-alpha-D-Man-(1->3)-[alpha-D-Man-(1->3)-alpha-D-Man-(1->6)]-beta-D-Man-(1->4)-beta-D-GlcNAc-(1->4)-alpha-D-GlcNAc-diphosphodolichol + dolichyl phosphate
   note: natural substrates, polymer
   ids: BRENDA BR49457
Gene names in square brackets are Swiss-Prot proteins with that EC number.

Pathway: dolichyl-diphosphooligosaccharide biosynthesis (BRENDA pathway; reactions matched in BKMS-react)